A KEGG ortholog group

[Reactions catalysed]
Pectin + n H2O <=> n Methanol + Pectate (R02362)

[Pathways]
Pentose and glucuronate interconversions (map00040)
Metabolic pathways (map01100)
Microbial metabolism in diverse environments (map01120)
Two-component system (map02020)

[Modules]
Pectin degradation (M00081)

[Functional classification]
Enzymes > 3. Hydrolases > 3.1  Acting on ester bonds > 3.1.1  Carboxylic-ester hydrolases > 3.1.1.11  this ortholog

The ortholog described above: pectinesterase
KEGG ortholog K01051
EC: 3.1.1.11

[Genes in model organisms]
Arabidopsis thaliana (thale cress): AT1G02810, PMEPCRA, AT1G11590, PME2, PPME1, PE11, AT2G45220, VGDH1, AT2G47550, AT3G05610, AT3G05620, AT3G06830, AT3G10720, PME3, AT3G27980, PME31, AT3G43270, AT3G47400, AT3G60730, PME38, AT4G02300, AT4G02320, ATPMEPCRB, AT4G03930, PME44, AT5G04970, AT5G07410, AT5G19730, AT5G27870, AT5G49180, AT5G51490, AT5G51500, QRT1, AT5G61680
Escherichia coli K-12 MG1655: ybhC
Oryza sativa japonica (Japanese rice): 107276651, 107276962, 4325861, 4326549, 4326603, 4327282, 4327285, 4327711, 4332569, 4336041, 4338538, 4339356, 4343861, 4344268, 4344369, 4344960, 4345722, 4348589, 4349982, 4351057, 4351129, 4351130, 4352536, 9268011

[Cross-references]
GO: 0030599

[References]
Francis KE et al. Separation of Arabidopsis pollen tetrads is regulated by QUARTET1, a pectin methylesterase gene. Plant Physiol 142:1004-13 (2006) doi:10.1104/pp.106.085274
